MNXR201671: reaction in the MetaNetX namespace

Reaction: butanoate (MNXM458) [side 1] + estrone 3-sulfate (MNXM727399) [side 2] = butanoate (MNXM458) [side 2] + estrone 3-sulfate (MNXM727399) [side 1]
Mass and charge balanced. Transport between compartments.

The same reaction in each source database:
- Rhea 72051: butanoate(out) + estrone 3-sulfate(in) = butanoate(in) + estrone 3-sulfate(out)
